Oligosaccharide biosynthetic process, ABO blood group B-like antigen 1 (Mouse)
Organism: Mus musculus
Type: Gene Ontology causal activity model
Sourced from: gomodel:R-HSA-9033807

Activities:
1. galactoside 2-alpha-L-fucosyltransferase activity, enabled by Fut2 [PMID 11323419]
   occurs in: Golgi apparatus [PMID 30401457]
   part of: oligosaccharide biosynthetic process [PMID 11323419]
   is causally upstream of, positive effect (+) step 3 (transport) [PMID 11323419]
2. galactoside 2-alpha-L-fucosyltransferase activity, enabled by Fut2b [PMID 11323419]
   occurs in: Golgi apparatus
   part of: oligosaccharide biosynthetic process [PMID 11323419]
   is causally upstream of, positive effect (+) step 3 (transport) [PMID 11323419]
3. transport
   ends in: extracellular region
   starts from: Golgi apparatus
   is causally upstream of, positive effect (+) step 4 (Abo fucosylgalactoside 3-alpha-galactosyltransferase activity) [PMID 11278752]
4. fucosylgalactoside 3-alpha-galactosyltransferase activity, enabled by Abo [PMID 11278752]
   occurs in: extracellular region [PMID 27871240]
   part of: oligosaccharide biosynthetic process [PMID 11278752]

Gene products: Abo, Fut2, Fut2b